Organism: Homo sapiens

Regulation collected from pathway and interaction resources:
- PRKAA2 (5'-AMP-activated protein kinase catalytic subunit alpha-2) acts on [this gene product] [ACSN, PhosphoSite, dbPTM; PMID 16115917, 17712357, 12065600, 9836440, 18669648, 19690332]
- PRKAB1 (5'-AMP-activated protein kinase subunit beta-1) acts on [this gene product] [ACSN, dbPTM; PMID 16115917, 17712357, 12065600, 18669648, 19690332]
- PRKAA1 (5'-AMP-activated protein kinase catalytic subunit alpha-1) activates [this gene product] [ACSN, HPRD, PhosphoSite, SIGNOR, iPTMnet, phosphoELM; PMID 16115917, 17712357, 12065600, 9836440]
- HIF1A (Hypoxia-inducible factor 1-alpha) activates [this gene product] [ACSN, Wang; PMID 11744734, 16782875, 17143338]
- PRKAG2 (5'-AMP-activated protein kinase subunit gamma-2) acts on [this gene product] [ACSN, SIGNOR; PMID 16115917, 17712357, 12065600]
- AKT1 (RAC-alpha serine/threonine-protein kinase) activates [this gene product] [HPRD, InnateDB, PhosphoSite, REACH, SIGNOR, Wang, iPTMnet, phosphoELM; PMID 15896703, 28235572]
- FZR1 (Fizzy-related protein homolog) inhibits [this gene product] [ACSN, SIGNOR; PMID 19448625, 20080744]
- ANAPC1+ANAPC10+ANAPC11+ANAPC13+ANAPC2+ANAPC4+ANAPC5+ANAPC7+CDC16+CDC23+CDC26+CDC27 complex inhibits [this gene product] [SIGNOR; PMID 20080744]
- CDK6 (Cyclin-dependent kinase 6) acts on [this gene product] [PhosphoSite; PMID 29967256]
- IKBKB (Inhibitor of nuclear factor kappa-B kinase subunit beta) inhibits [this gene product] [PhosphoSite, REACH, RLIMS-P, SIGNOR, iPTMnet; PMID 27585591]
- MAPK12 (Mitogen-activated protein kinase 12) activates [this gene product] [SIGNOR, Sparser; PMID 32580961]
- PIM2 (Serine/threonine-protein kinase pim-2) activates [this gene product] [PhosphoSite, SIGNOR, Sparser; PMID 33931981]
- PRKAA1+PRKAA2+PRKAB1+PRKAB2+PRKAG1+PRKAG2+PRKAG3 complex activates [this gene product] [SIGNOR; PMID 12065600]
- PRKCA (Protein kinase C alpha type) acts on [this gene product] [HPRD, InnateDB, PhosphoSite, iPTMnet, phosphoELM; PMID 15896703]
- Signalling regulators without a cited paper, each activates [this gene product]: ARNT [Wang]
- Signalling regulators without a cited paper, each acts on [this gene product]: MAPKAPK2 [PhosphoSite, iPTMnet]; PRKACA [HPRD, PhosphoSite, iPTMnet, phosphoELM]; RPS6KA1 [iPTMnet]
- HIF1A (Hypoxia-inducible factor 1-alpha) induces transcription of [this gene product] [ARACNe-GTEx, DoRothEA-A, ExTRI, HTRIdb, KEGG, PAZAR, RegNetwork, TFe, TRED, TRRUST, DoRothEA confidence A; PMID 11744734, 16025159, 16311927, 17143338, 19828020]
- ARNT+HIF1A complex induces transcription of [this gene product] [SIGNOR; PMID 11744734]
- PGR (Progesterone receptor) induces transcription of [this gene product] [ExTRI, NTNU.Curated, RegNetwork, TRED, DoRothEA confidence D; PMID 22115192]
- SRF (Serum response factor) induces transcription of [this gene product] [ENCODE-proximal, ExTRI, NTNU.Curated, ReMap, DoRothEA confidence D; PMID 23548149]
- STAT6 (Signal transducer and activator of transcription 6) regulates transcription of [this gene product] [PAZAR; PMID 21828071]
- hsa-miR-1915-3p targets the mRNA of [this gene product] [miRTarBase; PMID 34599680]
- hsa-miR-26b* targets the mRNA of [this gene product] [ncRDeathDB; PMID 25672572]
- hsa-miR-26b-5p targets the mRNA of [this gene product] [ncRDeathDB; PMID 25672572]
- hsa-miR-3666 targets the mRNA of [this gene product] [miRTarBase; PMID 32982293]
- hsa-miR-488;hsa-miR-488* targets the mRNA of [this gene product] [miRTarBase; PMID 32990355]
- hsa-miR-675 targets the mRNA of [this gene product] [miRTarBase; PMID 33762576]
- Phosphorylation at Ser269 by IKBKB [PhosphoSite, REACH, RLIMS-P, SIGNOR; PMID 27585591]
- Phosphorylation at Ser461 by PRKAB1 [KEA, SIGNOR, dbPTM; PMID 12065600, 9836440, 18669648, 19690332]; PRKAA2 [KEA, SIGNOR, dbPTM; PMID 12065600, 9836440, 18669648, 19690332]; PRKAG2 [HPRD, KEA, PhosphoSite, SIGNOR, phosphoELM; PMID 12065600, 9836440]; PRKAG1 [HPRD, KEA, PhosphoSite, SIGNOR, phosphoELM; PMID 12065600, 9836440]; PRKAG3 [HPRD, KEA, PhosphoSite, SIGNOR, phosphoELM; PMID 12065600, 9836440]; PRKAA1 [HPRD, KEA, PhosphoSite, SIGNOR, phosphoELM; PMID 12065600, 9836440]; PRKAB2 [HPRD, KEA, PhosphoSite, SIGNOR, phosphoELM; PMID 12065600, 9836440]; AKT1 [HPRD, PhosphoSite, REACH, SIGNOR, phosphoELM; PMID 15896703, 28235572]; MAPKAPK2 [PhosphoSite]; PRKACA [HPRD, PhosphoSite, phosphoELM]; PRKCA [HPRD, PhosphoSite, phosphoELM]
- Phosphorylation at Thr463 by CDK6 [PhosphoSite]
- Phosphorylation at Ser467 by MAPK12 [SIGNOR, Sparser; PMID 32580961]; CDK6 [PhosphoSite]
- Phosphorylation at Ser478 by PIM2 [PhosphoSite, SIGNOR, Sparser; PMID 33931981]

Intercellular roles and location: intracellular, receptor

Target: PFKFB3
Identifier: Q16875
Protein name: 6-phosphofructo-2-kinase/fructose-2,6-bisphosphatase 3